PCMTD1 (Homo sapiens): relations recorded in Comparative Toxicogenomics Database
This database curates links between chemicals and genes. Its gene-to-gene pairs are inferred by rule, often only because both genes are linked to the same chemical, so the cited papers may not show a direct effect.

PCMTD1 has its expression controlled by NOG [PMID 27188386].
PCMTD1 is affected by 17beta-estradiol [PMID 31614463]; CGP 52608 [PMID 28238834]; Dasatinib [PMID 20579391]; Enterolactone [PMID 19167446]; FR900359 [PMID 37730182]; N(alpha)-methyl-L-tryptophan [PMID 31054353]; aflatoxin B1 [PMID 27153756]; all-trans-retinoic acid [PMID 33167477]; aristolochic acid A [PMID 33212167]; atrazine [PMID 22378314]; benzo[a]pyrene [PMID 27901495]; benzo[a]pyrene diol epoxide I [PMID 20018196]; bisphenol A [PMID 29275510, 30816183, 31601247]; clorgyline [PMID 19691856]; coumestrol [PMID 19167446]; cyclosporin A [PMID 19770486, 21632981, 25562108]; dicrotophos [PMID 28302478]; diethylstilbestrol [PMID 36621641]; dorsomorphin [PMID 27188386]; entinostat [PMID 26272509, 27188386]; ethyl methanesulfonate [PMID 23649840]; methotrexate [PMID 24449571]; methyl methanesulfonate [PMID 23649840, 26011545]; panobinostat [PMID 27188386]; perfluorooctane-1-sulfonic acid [PMID 27153767].
PCMTD1 is affected by phenethyl isothiocyanate [PMID 26678675]; phenylmercury acetate [PMID 26272509, 27188386]; sodium arsenite [PMID 28595984, 34032870]; trichostatin A [PMID 24935251, 26272509, 27188386, 28542535]; urethane [PMID 28818685]; valproic acid [PMID 23179753, 24383497, 24935251, 25192806, 25979313, 26272509 and 2 more]; vorinostat [PMID 27188386].
PCMTD1 is in a complex with RORA.